Serine and senescence
Serine and Metabolism Regulation: A Novel Mechanism in Antitumor Immunity and Senescence. Qi Wu, et al. Aging Dis. 2020 Dec;11(6):1640-1653. PMC7673844, F3

Serine and senescence. Serine produces various metabolites, such as NADPH, glutathione (GSH) and S-adenosylmethionine (SAM), by participating in one-carbon metabolism that includes the folate cycle and the methionine cycle. NADPH and GSH can hinder senescence by exerting antioxidant function. SAM enters the nucleus and is involved in the methylation of histone H3 lysine 4 (H3K4), histone 3 lysine 9 (H3K9) and histone H3 lysine 27 (H3K27). High levels of H3K4me3 adversely affect the longevity, while H3K9me1 and H3K27me3 are beneficial to longevity. Besides, the demethylase UTX-1 can remove the transcription repressive marker of H3K27me3 and increase the gene expression of the insulin/insulin-like growth factor (IGF)-1 receptor homolog DAF-2. DAF-2 induces the phosphorylation of FOXO/DAF-16 proteins through the AKT pathway, hindering their ability to enter the nucleus and activate anti-aging genes. SAM could also extend lifespan via activating the universal energy-sensing regulator Snf1 induced by AMP-activated protein kinase (AMPK). In addition, SAM can be involved in spermidine synthesis. Spermidine depends on functional autophagy to increase the autophagic turnover of cytoplasmic organelles or long-lived proteins.
